Organism: Homo sapiens
Source: CORUM
Cell line: in vitro
Purification: two hybrid; pull down
Reference: PMID 9334186

Subunits (2):
- ETS2 (ETS proto-oncogene 2, transcription factor): Protein C-ets-2
- ERG (ETS transcription factor ERG): Transcriptional regulator ERG

Complex: ERG-ETS2 complex
The authors found that different domains of ETS2 make contacts with the Fos/Jun complex and with other members of the Ets family to form stable heterotrimeric ETS2/Fos/Jun and heterodimeric ETS2/ERG and ETS2/ETS1 complexes.
Functions: DNA binding; nucleus; regulation of DNA-templated transcription; regulation of RNA biosynthetic process
